# Aerobic Glycolysis (Warburg Effect) (SMP0000654, PW000630)

Organism: Homo sapiens
Category: Metabolite Pathway / Metabolic

## Description
The Warburg Effect refers to the phenomenon that occurs in most cancer cells where instead of generating energy with a low rate of glycolysis followed by oxidizing pyruvate via the Krebs cycle in the mitochondria, the pyruvate from a high rate of glycolysis undergoes lactic acid fermentation in the cytosol. As the Krebs cycle is an aerobic process, in normal cells lactate production is reserved for anaerobic conditions. However, cancer cells preferentially utilize glucose for lactate production via this “aerobic glycolysis”, even when oxygen is plentiful. The Warburg Effect is thought to be the result of mutations to oncogenes and tumour suppressor genes. It may be an adaptation to low-oxygen environments within tumours, the result of cancer genes shutting down the mitochondria, or a mechanism to aid cell proliferation via increased glycolysis. Proliferation may occur due to the accumulation of glycolytic intermediates (which lead to the production of nucleotides, amino acids, and fatty acids) after the final enzymatic reaction of glycolysis (phosphoenolpyruvate into pyruvate) is slowed down. This reaction produces lactic acid which leads to a low pH microenvironment and the lactate shuttle can activate angiogenesis factors from surrounding cells. The Warburg Effect involves numerous pathways, including growth factor stimulation, transcriptional activation, and glycolysis promotion.

## Proteins
Mitochondrial pyruvate carrier 1 (MPC1, Q9Y5U8); Succinate dehydrogenase [ubiquinone] flavoprotein subunit, mitochondrial (SDHA, P31040); Succinate dehydrogenase [ubiquinone] cytochrome b small subunit, mitochondrial (SDHD, O14521); Succinate dehydrogenase cytochrome b560 subunit, mitochondrial (SDHC, Q99643); Neutral amino acid transporter B(0) (SLC1A5, Q15758); 6-phosphogluconolactonase (PGLS, O95336); Glucose-6-phosphate 1-dehydrogenase (G6PD, P11413); Transaldolase (TALDO1, P37837); Transketolase (TKT, P29401); Glucose-6-phosphate isomerase (GPI, P06744); Succinyl-CoA ligase [GDP-forming] subunit beta, mitochondrial (SUCLG2, Q96I99); Succinyl-CoA ligase [ADP/GDP-forming] subunit alpha, mitochondrial (SUCLG1, P53597); Isocitrate dehydrogenase [NAD] subunit alpha, mitochondrial (IDH3A, P50213); Isocitrate dehydrogenase [NADP] cytoplasmic (IDH1, O75874); Isocitrate dehydrogenase [NAD] subunit gamma, mitochondrial (IDH3G, P51553); Isocitrate dehydrogenase [NAD] subunit beta, mitochondrial (IDH3B, O43837); Fumarate hydratase, mitochondrial (FH, P07954); Malate dehydrogenase, cytoplasmic (MDH1, P40925); Ribose-5-phosphate isomerase (RPIA, P49247); L-lactate dehydrogenase A chain (LDHA, P00338); Alpha-enolase (ENO1, P06733); Probable 2-oxoglutarate dehydrogenase E1 component DHKTD1, mitochondrial (DHTKD1, Q96HY7); Monocarboxylate transporter 1 (SLC16A1, P53985); Pyruvate dehydrogenase E1 component subunit alpha, somatic form, mitochondrial (PDHA1, P08559); Citrate synthase, mitochondrial (CS, O75390); Dihydrolipoyllysine-residue acetyltransferase component of pyruvate dehydrogenase complex, mitochondrial (DLAT, P10515); Dihydrolipoyl dehydrogenase, mitochondrial (DLD, P09622); Succinate dehydrogenase [ubiquinone] iron-sulfur subunit, mitochondrial (SDHB, P21912); Phosphoglycerate mutase 2 (PGAM2, P15259); Pyruvate dehydrogenase E1 component subunit beta, mitochondrial (PDHB, P11177); Pyruvate carboxylase, mitochondrial (PC, P11498); Hexokinase-2 (HK2, P52789); Aconitate hydratase, mitochondrial (ACO2, Q99798); Cytoplasmic aconitate hydratase (ACO1, P21399); Glutaminase liver isoform, mitochondrial (GLS2, Q9UI32); Phosphoglycerate kinase 1 (PGK1, P00558); Dihydrolipoyllysine-residue succinyltransferase component of 2-oxoglutarate dehydrogenase complex, mitochondrial (DLST, P36957); Glyceraldehyde-3-phosphate dehydrogenase (GAPDH, P04406); Glutamate dehydrogenase 1, mitochondrial (GLUD1, P00367); 6-phosphofructokinase, liver type (PFKL, P17858); Pyruvate kinase PKM (PKM, P14618); Pyruvate kinase isozymes R/L (PKLR, P30613); 6-phosphogluconate dehydrogenase, decarboxylating (PGD, P52209); Solute carrier family 2, facilitated glucose transporter member 2 (SLC2A2, P11168); Mitochondrial citrate transport protein (Q6LAP8); Fructose-bisphosphate aldolase B (ALDOB, P05062)

## Metabolites
2-Phospho-D-glyceric acid; 3-Phosphoglyceric acid; 6-Phosphogluconic acid; 6-Phosphonoglucono-D-lactone; Acetyl-CoA; Adenosine diphosphate; Adenosine triphosphate; Ammonia; Carbon dioxide; Citric acid; Coenzyme A; Coenzyme Q10; D-Erythrose 4-phosphate; D-Glucose; D-Glyceraldehyde 3-phosphate; D-Ribose 5-phosphate; D-Ribulose 5-phosphate; D-Sedoheptulose 7-phosphate; Dihydroxyacetone phosphate; FAD; FADH; Fructose 1,6-bisphosphate; Fructose 6-phosphate; Fumaric acid; Glucose 6-phosphate; Glyceric acid 1,3-biphosphate; Guanosine diphosphate; Guanosine triphosphate; Hydrogen; Hydrogen Ion; Hydrogen carbonate; Isocitric acid; L-Glutamic acid; L-Glutamine; L-Lactic acid; L-Malic acid; NAD; NADH; NADP; NADPH; Oxalacetic acid; Oxoglutaric acid; Phosphate; Phosphoenolpyruvic acid; Phosphoric acid; Pyruvic acid; QH2; Succinic acid; Succinyl-CoA; Water; Xylulose 5-phosphate; β-D-Glucose 6-phosphate

## Reactions
1. Transport: L-Glutamine [Extracellular Space] => L-Glutamine [Cytoplasm]; transporter: Neutral amino acid transporter B(0) (SLC1A5)
2. Transport: L-Glutamine [Cytosol] => L-Glutamine [Mitochondrial Matrix]
3. L-Glutamine + Water => Ammonia + L-Glutamic acid; enzyme: Glutaminase liver isoform, mitochondrial (GLS2); EC 3.5.1.2; in Mitochondrial Matrix
4. Water + L-Glutamic acid + NAD => Ammonia + Oxoglutaric acid + NADH; enzyme: Glutamate dehydrogenase 1, mitochondrial (GLUD1); EC 1.4.1.3; in Mitochondrial Matrix
5. Coenzyme A + Oxoglutaric acid + NAD => Succinyl-CoA + Carbon dioxide + NADH + Hydrogen Ion; enzyme: Oxoglutarate dehydrogenase complex (DHTKD1, DLST, DLD); EC 1.2.4.2; in Mitochondrial Matrix
6. Succinyl-CoA + Phosphate + Guanosine diphosphate <=> Succinic acid + Coenzyme A + Guanosine triphosphate; enzyme: Succinyl-CoA ligase (SUCLG2, SUCLG1); in Mitochondrial Matrix
7. Succinic acid + FAD + Coenzyme Q10 <=> Fumaric acid + FADH + QH2; enzyme: Succinate dehydrogenase (SDHB, SDHC, SDHA, SDHD); EC 1.3.5.1; in Mitochondrial Matrix
8. Transport: D-Glucose [Extracellular Space] => D-Glucose [Cytosol]; transporter: Solute carrier family 2, facilitated glucose transporter member 2 (SLC2A2)
9. Adenosine triphosphate + D-Glucose => Glucose 6-phosphate + Adenosine diphosphate; enzyme: Hexokinase-2 (HK2); EC 2.7.1.1; in Cytosol
10. Transport: L-Lactic acid [Cytosol] => L-Lactic acid [Extracellular Space]; transporter: Monocarboxylate transporter 1 (SLC16A1)
11. NAD + L-Lactic acid <=> Pyruvic acid + Hydrogen Ion + NADH; enzyme: L-lactate dehydrogenase A chain (LDHA); EC 1.1.1.27; in Cytosol
12. Transport: Pyruvic acid [Cytosol] => Pyruvic acid [Mitochondrial Matrix]; transporter: Mitochondrial pyruvate carrier 1 (MPC1)
13. Pyruvic acid + Adenosine triphosphate + Hydrogen carbonate => Oxalacetic acid + Phosphate + Adenosine diphosphate; enzyme: Pyruvate carboxylase, mitochondrial (PC); EC 6.4.1.1; in Mitochondrial Matrix
14. Pyruvic acid + Coenzyme A + NAD => Acetyl-CoA + Carbon dioxide + NADH; enzyme: Pyruvate dehydrogenase complex (DLAT, PDHB, DLD, PDHA1); EC 1.2.4.1; in Mitochondrial Matrix
15. Acetyl-CoA + Water + Oxalacetic acid => Coenzyme A + Citric acid; enzyme: Citrate synthase, mitochondrial (CS); EC 2.3.3.1; in Mitochondrial Matrix
16. Transport: Citric acid [Mitochondrial Matrix] => Citric acid [Cytosol]; transporter: Mitochondrial citrate transport protein
17. Citric acid => Isocitric acid; enzyme: Aconitate hydratase, mitochondrial (ACO2) in Mitochondrial Matrix, Cytoplasmic aconitate hydratase (ACO1); EC 4.2.1.3; in Cytosol
18. Isocitric acid + NAD => Carbon dioxide + Oxoglutaric acid + NADH + Hydrogen Ion; enzyme: Isocitrate dehydrogenase (IDH3G, IDH3B, IDH3A); EC 1.1.1.41; in Mitochondrial Matrix
19. Isocitric acid + NADP => Oxoglutaric acid + Carbon dioxide + NADPH; enzyme: Isocitrate dehydrogenase [NADP] cytoplasmic (IDH1); EC 1.1.1.42; in Cytosol
20. Adenosine triphosphate + Pyruvic acid <=> Adenosine diphosphate + Phosphoenolpyruvic acid; enzyme: Pyruvate kinase PKLR (PKLR); EC 2.7.1.40; in Cytosol
21. L-Malic acid + NAD <=> Oxalacetic acid + NADH + Hydrogen Ion; enzyme: Malate dehydrogenase, cytoplasmic (MDH1); in Mitochondrial Matrix
22. Adenosine triphosphate + Fructose 6-phosphate => Adenosine diphosphate + Fructose 1,6-bisphosphate; enzyme: 6-phosphofructokinase, liver type (PFKL); EC 2.7.1.11; in Cytosol
23. Fructose 1,6-bisphosphate <=> Dihydroxyacetone phosphate + D-Glyceraldehyde 3-phosphate; enzyme: Fructose-bisphosphate aldolase B (ALDOB); EC 4.1.2.13; in Cytosol
24. NAD + Phosphoric acid + D-Glyceraldehyde 3-phosphate <=> NADH + Glyceric acid 1,3-biphosphate; enzyme: Glyceraldehyde-3-phosphate dehydrogenase (GAPDH); in Cytosol
25. Adenosine diphosphate + Glyceric acid 1,3-biphosphate => Adenosine triphosphate + 3-Phosphoglyceric acid; enzyme: Phosphoglycerate kinase 1 (PGK1); EC 2.7.2.3; in Cytosol
26. 3-Phosphoglyceric acid <=> 2-Phospho-D-glyceric acid; enzyme: Phosphoglycerate mutase 2 (PGAM2); in Cytosol
27. 2-Phospho-D-glyceric acid <=> Phosphoenolpyruvic acid + Water; enzyme: Alpha-enolase (ENO1); EC 4.2.1.11; in Cytosol
28. β-D-Glucose 6-phosphate + NADP <=> 6-Phosphonoglucono-D-lactone + Hydrogen Ion + NADPH; enzyme: Glucose-6-phosphate 1-dehydrogenase (G6PD); EC 1.1.1.49; in Cytosol
29. 6-Phosphonoglucono-D-lactone + Water => Hydrogen + 6-Phosphogluconic acid; enzyme: 6-phosphogluconolactonase (PGLS); EC 3.1.1.31; in Cytosol
30. 6-Phosphogluconic acid + NADP => D-Ribulose 5-phosphate + Carbon dioxide + NADPH; enzyme: 6-phosphogluconate dehydrogenase, decarboxylating (PGD); EC 1.1.1.44; in Cytosol
31. D-Ribulose 5-phosphate <=> D-Ribose 5-phosphate; enzyme: Ribose-5-phosphate isomerase (RPIA); EC 5.3.1.6; in Cytosol
32. Fructose 6-phosphate <=> Glucose 6-phosphate; enzyme: Glucose-6-phosphate isomerase (GPI); EC 5.3.1.9; in Cytosol
33. β-D-Glucose 6-phosphate <=> Glucose 6-phosphate; enzyme: Glucose-6-phosphate isomerase (GPI); EC 5.3.1.9; in Cytosol
34. D-Erythrose 4-phosphate + Fructose 6-phosphate <=> D-Sedoheptulose 7-phosphate + D-Glyceraldehyde 3-phosphate; enzyme: Transaldolase (TALDO1); EC 2.2.1.2; in Cytosol
35. D-Sedoheptulose 7-phosphate + D-Glyceraldehyde 3-phosphate <=> Xylulose 5-phosphate + D-Ribose 5-phosphate; enzyme: Transketolase (TKT); EC 2.2.1.1; in Cytosol
36. L-Malic acid <=> Fumaric acid + Water; enzyme: Fumarate hydratase, mitochondrial (FH); EC 4.2.1.2; in Mitochondrial Matrix

## Regulation
Inhibition (-): Pyruvate kinase PKM (PKM) [Cytosol]; Tyrosine kinase regulation; Pyruvate kinase PKLR (PKLR) [Cytosol]

## Linked pathways
Tyrosine kinase regulation

## References
PMID 19995572, PMID 19258498, PMID 19460998, PMID 13298683, PMID 30255018, PMID 30487597, PMID 23216817, PMID 3399500, PMID 14702039, PMID 16641997, PMID 23185017